Regulon: CcpB regulon
Organism: Listeria welshimeri serovar 6b str. SLCC5334
Source: RegPrecise 3
Regulator type: Transcription factor
Regulation mode: repressor
Size: 2 genes in 1 operons
Method: comparative genomics reconstruction; positions are relative to the first gene's start codon
Regulator family: LacI
Regulator locus tag: lwe2685
Regulog: CcpB - Listeriaceae

Regulated operons:
- lmo2738-ccpB. Site: TAAATTGTCCGGAATATTTA at -72 (score 6.9). Genes: lmo2738 (lwe2686): Conserved hypothetical protein; ccpB (lwe2685): Predicted transcriptional regulator CcpB, LacI family.
